Pathway: tRNA modification
Organism: Yersinia pestis bv. Antiqua (strain Antiqua)

Class: tRNA modification

Member: tRNA-cytidine(32) 2-sulfurtransferase, gene ttcA (YPA_1684), UniProt Q1C7C2, EC 2.8.1.-
  cytidine(32) in tRNA + S-sulfanyl-L-cysteinyl-[cysteine desulfurase] + AH2 + ATP => 2-thiocytidine(32) in tRNA + L-cysteinyl-[cysteine desulfurase] + A + AMP + diphosphate + H(+) [RHEA:57048]
  Cofactors: Mg(2+), [4Fe-4S] cluster
  Location: Cytoplasm
  Function: Catalyzes the ATP-dependent 2-thiolation of cytidine in position 32 of tRNA, to form 2-thiocytidine (s(2)C32). The sulfur atoms are provided by the cysteine/cysteine desulfurase (IscS) system.
  Evidence for the pathway: by sequence model
